A drug

## Properties
Formula: C62H88N13O14P. Co. CH3
Exact mass: 1343.5878
Mol weight: 1344.38

## Efficacy
Hematinic, Peripheral neuropathy agent, Supplement (vitamin B12)

The drug described above: Mecobalamin (JP19/USAN)
KEGG drug D03246
Also called: Adestolmin (TN)

## Classification
Anatomical Therapeutic Chemical (ATC) classification > B BLOOD AND BLOOD FORMING ORGANS > B03 ANTIANEMIC PREPARATIONS > B03B VITAMIN B12 AND FOLIC ACID > B03BA Vitamin B12 (cyanocobalamin and analogues) > B03BA05 Mecobalamin
Therapeutic category of drugs in Japan > 1  Agents affecting nervous system and sensory organs > 11  Agents affecting central nervous system > 119  Miscellaneous > 1190  Miscellaneous
Therapeutic category of drugs in Japan > 3  Agents affecting metabolism > 31  Vitamins > 313  Vitamin B preparations > 3136  Vitamin B12 preparations
Classification of Japanese OTC drugs > Nourishing tonics and health supplements > 42 Vitamin B1B6B12 based drugs
Risk category of Japanese OTC drugs > Third-class OTC drugs > Inorganic and organic chemicals > Mecobalamin
Drugs listed in the Japanese Pharmacopoeia > Chemicals
Rx-to-OTC switch list in Japan [br08314.html]

## Comment
Same as: C06453
Therapeutic category: 1190 3136
ATC code: B03BA05
Product: D03246<JP>

## Cross-references
CAS: 13422-55-4
PubChem: 17397399
ChEBI: 28115
J-GLOBAL: J1.706.550E
